EscapeFlux in an organism that the file does not name
Subsystem of OptFlux repository model iSR432, a genome-scale metabolic model of an organism that the file does not name. It holds 8 reactions.

Boundary reactions, extraorganism, leaves the system: H2O; Succinate; H+; Ethanol; Glycolaldehyde; CO2; Formate; Acetate.